Pathway: glycerol degradation via glycerol kinase pathway
Organism: Koribacter versatilis (strain Ellin345)

Class: Polyol metabolism

Sub-pathway: sn-glycerol 3-phosphate from glycerol
Step 1 of 1: Glycerol kinase, gene glpK (Acid345_2987), UniProt Q1IMB2, EC 2.7.1.30
  glycerol + ATP = sn-glycerol 3-phosphate + ADP + H(+) [RHEA:21644]
  Regulation: Inhibited by fructose 1,6-bisphosphate (FBP).
  Function: Key enzyme in the regulation of glycerol uptake and metabolism. Catalyzes the phosphorylation of glycerol to yield sn-glycerol 3-phosphate.
  Evidence for the pathway: by sequence model
